Equation: L-arginyl-[protein] + 2 S-adenosyl-L-methionine = N(omega),N(omega)-dimethyl-L-arginyl-[protein] + 2 S-adenosyl-L-homocysteine + 2 H(+)
Left side:
- L-arginyl-[protein]: GENERIC:10532; reactive part L-arginine residue (CHEBI:29965)
- 2 x S-adenosyl-L-methionine [S-adenosyl-L-methionine zwitterion]: CHEBI:59789; formula C15H23N6O5S, charge 1; SMILES C[S+](CC[C@H]([NH3+])C(=O)[O-])C[C@H]1O[C@@H](n2cnc3c(N)ncnc32)[C@H](O)[C@@H]1O
Right side:
- N(omega),N(omega)-dimethyl-L-arginyl-[protein]: GENERIC:11991; reactive part N(omega),N(omega)-dimethyl-L-arginine residue (CHEBI:61897)
- 2 x S-adenosyl-L-homocysteine [S-adenosyl-L-homocysteine zwitterion]: CHEBI:57856; formula C14H20N6O5S, charge 0; SMILES Nc1ncnc2c1ncn2[C@@H]1O[C@H](CSCC[C@H]([NH3+])C(=O)[O-])[C@@H](O)[C@H]1O
- 2 x H(+) [hydron]: CHEBI:15378; formula H, charge 1; SMILES [H+]
Reaction SMILES (left to right): *N[C@@H](CCCNC(N)=[NH2+])C(*)=O.C[S+](CC[C@H]([NH3+])C(=O)[O-])C[C@H]1O[C@@H](N2C=NC3=C2N=CN=C3N)[C@H](O)[C@@H]1O.C[S+](CC[C@H]([NH3+])C(=O)[O-])C[C@H]1O[C@@H](N2C=NC3=C2N=CN=C3N)[C@H](O)[C@@H]1O>>*N[C@@H](CCCNC(=[NH2+])N(C)C)C(*)=O.NC1=NC=NC2=C1N=CN2[C@@H]1O[C@H](CSCC[C@H]([NH3+])C(=O)[O-])[C@@H](O)[C@H]1O.NC1=NC=NC2=C1N=CN2[C@@H]1O[C@H](CSCC[C@H]([NH3+])C(=O)[O-])[C@@H](O)[C@H]1O.[H+].[H+]
Status: approved, chemically balanced.

Enzymes curated in Swiss-Prot (68 proteins, 31 organisms):
- Anopheles gambiae (African malaria mosquito): CARM1 (Q7Q2B7; experimental; PMID:19472346)
- Caenorhabditis elegans: prmt-1 (Q9U2X0; experimental; PMID:21531333, PMID:24140420, PMID:27994012, PMID:28158808)
- Homo sapiens (Human): PRMT3 (O60678; physiological direction left-to-right; curator inference; PMID:22795084, PMID:23445220, PMID:25728001, PMID:33495566, PMID:39513743); PRMT2 (P55345; experimental; PMID:19405910); CARM1 (Q86X55; experimental; PMID:19405910); METTL23 (Q86XA0; physiological direction left-to-right; by similarity); PRMT6 (Q96LA8; physiological direction left-to-right; experimental; PMID:17898714, PMID:18077460, PMID:18079182, PMID:19405910, PMID:30420520); PRMT1 (Q99873; physiological direction left-to-right; experimental; PMID:11387442, PMID:11448779, PMID:15741314, PMID:22095282, PMID:26575292, PMID:27642082, PMID:28040436, PMID:31257072, PMID:38006878); PRMT8 (Q9NR22; physiological direction left-to-right; experimental; PMID:16051612, PMID:17925405, PMID:18320585)
- Mus musculus (Mouse): Mettl23 (A2AA28; physiological direction left-to-right; experimental; PMID:28930672); Prmt6 (Q6NZB1; experimental; PMID:26070566); Prmt8 (Q6PAK3; physiological direction left-to-right; by similarity); Prmt3 (Q922H1; physiological direction left-to-right; curator inference; PMID:15473865); Prmt1 (Q9JIF0; physiological direction left-to-right; experimental; PMID:15327772, PMID:19858291, PMID:38006878); Prmt2 (Q9R144; experimental; PMID:20798359); Carm1 (Q9WVG6; experimental; PMID:11341840, PMID:17882261, PMID:19843527, PMID:19897492, PMID:21138967)
- Rattus norvegicus (Rat): Prmt3 (O70467; physiological direction left-to-right; experimental; PMID:9642256); Carm1 (Q4AE70; by similarity); Mettl23 (Q5RJL2; physiological direction left-to-right; by similarity); Prmt1 (Q63009; physiological direction left-to-right; experimental; PMID:19405910)
- Saccharomyces cerevisiae (strain ATCC 204508 / S288c) (Baker's yeast): HMT1 (P38074; physiological direction left-to-right; experimental; PMID:8647869, PMID:8668183)
- Aedes aegypti (Yellowfever mosquito) (Culex aegypti): CARM1 (Q174R2; by similarity)
- Arabidopsis thaliana (Mouse-ear cress): PRMT14 (A3KPF2); PRMT3 (Q0WVD6; physiological direction left-to-right; by similarity); PRMT13 (Q84W92; by similarity); PMRT15 (Q8GWT4); PRMT10 (Q9MAT5); PRMT11 (Q9SU94)
- Bos taurus (Bovine): PRMT6 (Q5E9L5; by similarity)
- Chlamydomonas reinhardtii (Chlamydomonas smithii): PRMT1 (A8IEF3; physiological direction left-to-right; by similarity)
- Culex quinquefasciatus (Southern house mosquito) (Culex pungens): Art4 (B0W3L6; by similarity)
- Danio rerio (Zebrafish) (Brachydanio rerio): prmt8b (Q5RGQ2; physiological direction left-to-right; by similarity); carm1 (Q6DC04; by similarity); prmt6 (Q6NWG4; by similarity)
- Dictyostelium discoideum (Social amoeba): prmt1 (Q54EF2; by similarity); prmt2 (Q54HI0; by similarity)
- Drosophila ananassae (Fruit fly): Art4 (B3M1E1; by similarity)
- Drosophila erecta (Fruit fly): Art4 (B3P4N5; by similarity)
- Drosophila grimshawi (Hawaiian fruit fly) (Idiomyia grimshawi): Art4 (B4JXV2; by similarity)
- Drosophila melanogaster (Fruit fly): Art4 (Q9VH48; by similarity)
- Drosophila mojavensis (Fruit fly): Art4 (B4KA23; by similarity)
- Drosophila persimilis (Fruit fly): Art4 (B4GZ20; by similarity)
- Drosophila pseudoobscura pseudoobscura (Fruit fly): Art4 (Q29B63; by similarity)
- Drosophila sechellia (Fruit fly): Art4 (B4HJC0; by similarity)
- Drosophila simulans (Fruit fly): Art4 (B4QVW6; by similarity)
- Drosophila virilis (Fruit fly): Art4 (B4LVS8; by similarity)
- Drosophila willistoni (Fruit fly): Art4 (B4NKI9; by similarity)
- Drosophila yakuba (Fruit fly): Art4 (B4PVH6; by similarity)
- Oryza sativa subsp. indica (Rice): PRMT10 (A2Y953); PRMT3 (A2YP56; physiological direction left-to-right; by similarity); CARM1 (A2YPT7); PRMT1 (A2Z0C0; physiological direction left-to-right; by similarity)
- Oryza sativa subsp. japonica (Rice): PRMT3 (A3BMN9; physiological direction left-to-right; by similarity); PRMT1 (Q0J2C6; physiological direction left-to-right; by similarity); CARM1 (Q7XI75); PRMT10 (Q9SNQ2)
- Schistosoma mansoni (Blood fluke): CARM1 (A0A3Q0KHE7; by similarity)
- Schizosaccharomyces pombe (strain 972 / ATCC 24843) (Fission yeast): rmt3 (O13648; physiological direction left-to-right; by similarity); rmt1 (Q9URX7; physiological direction left-to-right; by similarity)
- Xenopus laevis (African clawed frog): prmt2 (D9IVE5; by similarity); carm1 (Q5XK84; by similarity); prmt6 (Q68EZ3; by similarity); mettl23 (Q6DJF8; physiological direction left-to-right; by similarity); prmt1-b (Q6VRB0; physiological direction left-to-right; curator inference; PMID:18636753); prmt1-a (Q8AV13; physiological direction left-to-right; curator inference; PMID:12466543)
- Xenopus tropicalis (Western clawed frog) (Silurana tropicalis): prmt6 (B0JYW5); prmt2 (B3DLB3; by similarity); prmt1 (Q28F07; physiological direction left-to-right; by similarity)

Literature: PMID:18079182, PMID:11341840, PMID:11387442, PMID:11724789, PMID:9752719, PMID:18077460, PMID:9642256, PMID:19843527, PMID:17882261, PMID:19405910, PMID:21138967, PMID:19897492, PMID:19472346, PMID:10713084

Enzyme classification: EC 2.1.1.319, type I protein arginine methyltransferase
Gene Ontology function: GO:0035242 protein-arginine omega-N asymmetric methyltransferase activity
Cross-references: KEGG R11219; MetaCyc RXN-17121
Comment: Multi-step reaction: RHEA:48100 and RHEA:48104
Rhea entry RHEA:48096.
